Organism: Homo sapiens

Complexes listed under this subunit:
- CALHM4 x3, [this subunit] x8 [PDB; PDB:8rmm, PDB:8rml]
- [this subunit] x11 [PDB; PDB:6uiw, PDB:6uiv, PDB:6lmx, PDB:6uix, PDB:6val, PDB:6vai, PDB:8rmk, PDB:6lmw]

Subunit: CALHM2